Sulfoxaflor: biotransformation pathway (enviPath, EAWAG-SOIL)

The route of degradation of sulfoxaflor in soil has been extensively determined. It was demonstrated that under aerobic conditions sulfoxaflor quickly degraded to its first major metabolite - X11719474. This process - hydrolysis of the terminal cyano-group to carbamino-group, was biologically mediated, what was confirmed by the experiment on sterilised soil. X11719474 then slowly degraded to X11519540, several other, non-identified metabolites, and terminally to CO2 and NER. The degradation of X11719474 was also biologically mediated, but, unlike the hydrolysis of sulfoxaflor which can be considered as partly abiotic process, the degradation of this compound was totally biologically-mediated process. On the basis of the results of the degradation of sulfoxaflor in soil under aerobic conditions the following metabolites are proposed to be considered major degradation products of sulfoxaflor: - X11719474, it met the criterion of the occurrence in soil in amounts >10% AR at any time point, being observed in max. concentration of 95-99% AR at DAT 1 in all soils; - X11579457, it met the criterion of the occurrence in soil in amounts >5% at two consecutive time points, in biologically viable sandy clay loam incubated at T=10°C it was observed at the following levels: 5.6-7.5% AR at DAT 62, 6.9% AR at DAT 90 and 5.8-6.6% AR at DAT 120; - X11519540, it met the criterion of the occurrence in soil in maximum amounts > 10% AR at any time point being observed in amounts 9.6-10.2% AR at DAT 46, 10.9% AR at DAT 81 and 9.6-12.2% AR at DAT 120 in biologically viable sandy clay loam soil incubated at 20°C, additionally it met the second criterion, occurrence in soil in amounts >5% AR at two consecutive time points, in the same soil incubated at both 20°C and 10°C.